MNXR142795: Dolichyl beta-D-glucosyl phosphate flippase (liver)

Reaction: Dolichyl beta-D-glucosyl phosphate, human liver homolog [side 1] = Dolichyl beta-D-glucosyl phosphate, human liver homolog [side 2]
Mass and charge balanced. Transport between compartments.
Compounds:
- Dolichyl beta-D-glucosyl phosphate, human liver homolog (MNXM146386; biggM:dolglcp__L)

The same reaction in each source database:
- BiGG DOLGLCP_Lter (Dolichyl beta-D-glucosyl phosphate flippase (liver)): 0.1 Dolichyl beta-D-glucosyl phosphate, human liver homolog [endoplasmic reticulum] = 0.1 Dolichyl beta-D-glucosyl phosphate, human liver homolog [cytosol]
